Type: synthetic organic

Targets:
ATP citrate lyase [ACLY] (inhibitor, inhibition; pKd 8.1; human; PMID 30944472)
ATP citrate lyase [ACLY] (inhibitor, inhibition; pIC50 8.7; human; PMID 30944472)

Ligand: NDI-091143